Amacr (MGI:MGI:1098273)
Organism: Mus musculus
Type: Gene Ontology causal activity model

Annotated activities:
- Amacr has alpha-methylacyl-CoA racemase activity [author statement supported by traceable reference: PMID 11060344]
- Amacr acts causally upstream of or within isoprenoid catabolic process [author statement supported by traceable reference: PMID 11060344]
Other statements:
- Amacr (located in mitochondrion (part of brain)) [high throughput direct assay: PMID 14651853]
- Amacr (located in mitochondrion (part of heart)) [high throughput direct assay: PMID 14651853]
- Amacr (located in mitochondrion (part of liver)) [high throughput direct assay: PMID 14651853]
- Amacr (located in mitochondrion (part of metanephros)) [high throughput direct assay: PMID 14651853]
- Amacr (located in mitochondrion) [high throughput direct assay: PMID 18614015]